perfluorooctanoic acid (part 4 of 9)
Rattus norvegicus, Comparative Toxicogenomics Database, MeSH C023036

- [Zeranol co-treated with perfluorooctanoic acid] results in decreased expression of FAM83H mRNA (PMID 35163327)
- [Zeranol co-treated with perfluorooctanoic acid] results in decreased expression of FAM84A mRNA (PMID 35163327)
- [Zeranol co-treated with perfluorooctanoic acid] results in increased expression of FASN mRNA (PMID 35163327)
- [Zeranol co-treated with perfluorooctanoic acid] results in decreased expression of FASTKD2 mRNA (PMID 35163327)
- [Zeranol co-treated with perfluorooctanoic acid] results in decreased expression of FAT2 mRNA (PMID 35163327)
- [Zeranol co-treated with perfluorooctanoic acid] results in decreased expression of FAXC mRNA (PMID 35163327)
- [Zeranol co-treated with perfluorooctanoic acid] results in decreased expression of FBLIM1 mRNA (PMID 35163327)
- [Zeranol co-treated with perfluorooctanoic acid] results in increased expression of FBN1 mRNA (PMID 35163327)
- [Zeranol co-treated with perfluorooctanoic acid] results in decreased expression of FBN2 mRNA (PMID 35163327)
- [Zeranol co-treated with perfluorooctanoic acid] results in decreased expression of FBP1 mRNA (PMID 35163327)
- [Zeranol co-treated with perfluorooctanoic acid] results in increased expression of FBXO32 mRNA (PMID 35163327)
- [Zeranol co-treated with perfluorooctanoic acid] results in decreased expression of FBXO40 mRNA (PMID 35163327)
- [Zeranol co-treated with perfluorooctanoic acid] results in decreased expression of FCAMR mRNA (PMID 35163327)
- [Zeranol co-treated with perfluorooctanoic acid] results in decreased expression of FCGBP mRNA (PMID 35163327)
- [Zeranol co-treated with perfluorooctanoic acid] results in increased expression of FCGBPL1 mRNA (PMID 35163327)
- [Zeranol co-treated with perfluorooctanoic acid] results in increased expression of FDXR mRNA (PMID 35163327)
- [Zeranol co-treated with perfluorooctanoic acid] results in decreased expression of FERMT1 mRNA (PMID 35163327)
- [Zeranol co-treated with perfluorooctanoic acid] results in decreased expression of FGD6 mRNA (PMID 35163327)
- [Zeranol co-treated with perfluorooctanoic acid] results in increased expression of FGF1 mRNA (PMID 35163327)
- [Zeranol co-treated with perfluorooctanoic acid] results in increased expression of FGF10 mRNA (PMID 35163327)
- [Zeranol co-treated with perfluorooctanoic acid] results in decreased expression of FGF13 mRNA (PMID 35163327)
- [Zeranol co-treated with perfluorooctanoic acid] results in increased expression of FGF18 mRNA (PMID 35163327)
- [Zeranol co-treated with perfluorooctanoic acid] results in decreased expression of FGFBP1 mRNA (PMID 35163327)
- [Zeranol co-treated with perfluorooctanoic acid] results in decreased expression of FGFR2 mRNA (PMID 35163327)
- [Zeranol co-treated with perfluorooctanoic acid] results in increased expression of FGFR3 mRNA (PMID 35163327)
- [Zeranol co-treated with perfluorooctanoic acid] results in increased expression of FGFRL1 mRNA (PMID 35163327)
- [Zeranol co-treated with perfluorooctanoic acid] results in decreased expression of FHDC1 mRNA (PMID 35163327)
- [Zeranol co-treated with perfluorooctanoic acid] results in decreased expression of FHL1 mRNA (PMID 35163327)
- [Zeranol co-treated with perfluorooctanoic acid] results in decreased expression of FHL3 mRNA (PMID 35163327)
- [Zeranol co-treated with perfluorooctanoic acid] results in decreased expression of FHOD3 mRNA (PMID 35163327)
- [Zeranol co-treated with perfluorooctanoic acid] results in decreased expression of FIBCD1 mRNA (PMID 35163327)
- [Zeranol co-treated with perfluorooctanoic acid] results in decreased expression of FIBIN mRNA (PMID 35163327)
- [Zeranol co-treated with perfluorooctanoic acid] results in decreased expression of FITM1 mRNA (PMID 35163327)
- [Zeranol co-treated with perfluorooctanoic acid] results in increased expression of FITM2 mRNA (PMID 35163327)
- [Zeranol co-treated with perfluorooctanoic acid] results in increased expression of FJX1 mRNA (PMID 35163327)
- [Zeranol co-treated with perfluorooctanoic acid] results in decreased expression of FLNC mRNA (PMID 35163327)
- [Zeranol co-treated with perfluorooctanoic acid] results in decreased expression of FLT4 mRNA (PMID 35163327)
- [Zeranol co-treated with perfluorooctanoic acid] results in increased expression of FMOD mRNA (PMID 35163327)
- [Zeranol co-treated with perfluorooctanoic acid] results in increased expression of FN1 mRNA (PMID 35163327)
- [Zeranol co-treated with perfluorooctanoic acid] results in decreased expression of FN3K mRNA (PMID 35163327)
- [Zeranol co-treated with perfluorooctanoic acid] results in decreased expression of FNBP1L mRNA (PMID 35163327)
- [Zeranol co-treated with perfluorooctanoic acid] results in decreased expression of FNDC7 mRNA (PMID 35163327)
- [Zeranol co-treated with perfluorooctanoic acid] results in increased expression of FOXA1 mRNA (PMID 35163327)
- [Zeranol co-treated with perfluorooctanoic acid] results in decreased expression of FOXC2 mRNA (PMID 35163327)
- [Zeranol co-treated with perfluorooctanoic acid] results in decreased expression of FOXE1 mRNA (PMID 35163327)
- [Zeranol co-treated with perfluorooctanoic acid] results in decreased expression of FOXN1 mRNA (PMID 35163327)
- [Zeranol co-treated with perfluorooctanoic acid] results in increased expression of FOXP1 mRNA (PMID 35163327)
- [Zeranol co-treated with perfluorooctanoic acid] results in decreased expression of FOXP4 mRNA (PMID 35163327)
- [Zeranol co-treated with perfluorooctanoic acid] results in increased expression of FOXP4 mRNA (PMID 35163327)
- [Zeranol co-treated with perfluorooctanoic acid] results in decreased expression of FRMPD4 mRNA (PMID 35163327)
- [Zeranol co-treated with perfluorooctanoic acid] results in increased expression of FRY mRNA (PMID 35163327)
- [Zeranol co-treated with perfluorooctanoic acid] results in decreased expression of FSD1L mRNA (PMID 35163327)
- [Zeranol co-treated with perfluorooctanoic acid] results in decreased expression of FSD2 mRNA (PMID 35163327)
- [Zeranol co-treated with perfluorooctanoic acid] results in decreased expression of FTCD mRNA (PMID 35163327)
- [Zeranol co-treated with perfluorooctanoic acid] results in increased expression of FTL1 mRNA (PMID 35163327)
- [Zeranol co-treated with perfluorooctanoic acid] results in decreased expression of FUT1 mRNA (PMID 35163327)
- [Zeranol co-treated with perfluorooctanoic acid] results in decreased expression of FUT4 mRNA (PMID 35163327)
- [Zeranol co-treated with perfluorooctanoic acid] results in decreased expression of FXR1 mRNA (PMID 35163327)
- [Zeranol co-treated with perfluorooctanoic acid] results in increased expression of FXYD2 mRNA (PMID 35163327)
- [Zeranol co-treated with perfluorooctanoic acid] results in increased expression of FXYD5 mRNA (PMID 35163327)
- [Zeranol co-treated with perfluorooctanoic acid] results in decreased expression of FZD3 mRNA (PMID 35163327)
- [Zeranol co-treated with perfluorooctanoic acid] results in increased expression of FZD4 mRNA (PMID 35163327)
- [Zeranol co-treated with perfluorooctanoic acid] results in decreased expression of FZD7 mRNA (PMID 35163327)
- [Zeranol co-treated with perfluorooctanoic acid] results in decreased expression of G0S2 mRNA (PMID 35163327)
- [Zeranol co-treated with perfluorooctanoic acid] results in increased expression of G0S2 mRNA (PMID 35163327)
- [Zeranol co-treated with perfluorooctanoic acid] results in decreased expression of G2E3 mRNA (PMID 35163327)
- [Zeranol co-treated with perfluorooctanoic acid] results in decreased expression of GABRP mRNA (PMID 35163327)
- [Zeranol co-treated with perfluorooctanoic acid] results in decreased expression of GALNT10 mRNA (PMID 35163327)
- [Zeranol co-treated with perfluorooctanoic acid] results in decreased expression of GALNT12 mRNA (PMID 35163327)
- [Zeranol co-treated with perfluorooctanoic acid] results in decreased expression of GAPDH mRNA (PMID 35163327)
- [Zeranol co-treated with perfluorooctanoic acid] results in increased expression of GAS6 mRNA (PMID 35163327)
- [Zeranol co-treated with perfluorooctanoic acid] results in increased expression of GATM mRNA (PMID 35163327)
- [Zeranol co-treated with perfluorooctanoic acid] results in increased expression of GBP7 mRNA (PMID 35163327)
- [Zeranol co-treated with perfluorooctanoic acid] results in increased expression of GCAT mRNA (PMID 35163327)
- [Zeranol co-treated with perfluorooctanoic acid] results in decreased expression of GCNT1 mRNA (PMID 35163327)
- [Zeranol co-treated with perfluorooctanoic acid] results in increased expression of GCSH mRNA (PMID 35163327)
- [Zeranol co-treated with perfluorooctanoic acid] results in increased expression of GDA mRNA (PMID 35163327)
- [Zeranol co-treated with perfluorooctanoic acid] results in decreased expression of GEN1 mRNA (PMID 35163327)
- [Zeranol co-treated with perfluorooctanoic acid] results in decreased expression of GGT6 mRNA (PMID 35163327)
- [Zeranol co-treated with perfluorooctanoic acid] results in increased expression of GHR mRNA (PMID 35163327)
- [Zeranol co-treated with perfluorooctanoic acid] results in increased expression of GIMAP5 mRNA (PMID 35163327)
- [Zeranol co-treated with perfluorooctanoic acid] results in increased expression of GIMAP9 mRNA (PMID 35163327)
- [Zeranol co-treated with perfluorooctanoic acid] results in increased expression of GJA4 mRNA (PMID 35163327)
- [Zeranol co-treated with perfluorooctanoic acid] results in decreased expression of GJB3 mRNA (PMID 35163327)
- [Zeranol co-treated with perfluorooctanoic acid] results in decreased expression of GLB1L2 mRNA (PMID 35163327)
- [Zeranol co-treated with perfluorooctanoic acid] results in increased expression of GLIS3 mRNA (PMID 35163327)
- [Zeranol co-treated with perfluorooctanoic acid] results in decreased expression of GLRB mRNA (PMID 35163327)
- [Zeranol co-treated with perfluorooctanoic acid] results in increased expression of GLRB mRNA (PMID 35163327)
- [Zeranol co-treated with perfluorooctanoic acid] results in decreased expression of GLS2 mRNA (PMID 35163327)
- [Zeranol co-treated with perfluorooctanoic acid] results in increased expression of GLYCAM1 mRNA (PMID 35163327)
- [Zeranol co-treated with perfluorooctanoic acid] results in increased expression of GM2A mRNA (PMID 35163327)
- [Zeranol co-treated with perfluorooctanoic acid] results in decreased expression of GMFB mRNA (PMID 35163327)
- [Zeranol co-treated with perfluorooctanoic acid] results in decreased expression of GMPR mRNA (PMID 35163327)
- [Zeranol co-treated with perfluorooctanoic acid] results in decreased expression of GNA14 mRNA (PMID 35163327)
- [Zeranol co-treated with perfluorooctanoic acid] affects the expression of GNAL mRNA (PMID 35163327)
- [Zeranol co-treated with perfluorooctanoic acid] results in increased expression of GNG10 mRNA (PMID 35163327)
- [Zeranol co-treated with perfluorooctanoic acid] results in increased expression of GNG11 mRNA (PMID 35163327)
- [Zeranol co-treated with perfluorooctanoic acid] results in increased expression of GNG13 mRNA (PMID 35163327)
- [Zeranol co-treated with perfluorooctanoic acid] results in increased expression of GNG5 mRNA (PMID 35163327)
- [Zeranol co-treated with perfluorooctanoic acid] results in decreased expression of GNRH1 mRNA (PMID 35163327)
- [Zeranol co-treated with perfluorooctanoic acid] results in decreased expression of GNS mRNA (PMID 35163327)
- [Zeranol co-treated with perfluorooctanoic acid] results in decreased expression of GOLGA7B mRNA (PMID 35163327)
- [Zeranol co-treated with perfluorooctanoic acid] results in decreased expression of GOT1 mRNA (PMID 35163327)
- [Zeranol co-treated with perfluorooctanoic acid] results in decreased expression of GP2 mRNA (PMID 35163327)
- [Zeranol co-treated with perfluorooctanoic acid] results in increased expression of GPAT3 mRNA (PMID 35163327)
- [Zeranol co-treated with perfluorooctanoic acid] results in decreased expression of GPC3 mRNA (PMID 35163327)
- [Zeranol co-treated with perfluorooctanoic acid] results in increased expression of GPD1 mRNA (PMID 35163327)
- [Zeranol co-treated with perfluorooctanoic acid] results in increased expression of GPIHBP1 mRNA (PMID 35163327)
- [Zeranol co-treated with perfluorooctanoic acid] results in increased expression of GPR1 mRNA (PMID 35163327)
- [Zeranol co-treated with perfluorooctanoic acid] results in decreased expression of GPR153 mRNA (PMID 35163327)
- [Zeranol co-treated with perfluorooctanoic acid] results in decreased expression of GPR37 mRNA (PMID 35163327)
- [Zeranol co-treated with perfluorooctanoic acid] results in increased expression of GPR88 mRNA (PMID 35163327)
- [Zeranol co-treated with perfluorooctanoic acid] results in decreased expression of GPRASP2 mRNA (PMID 35163327)
- [Zeranol co-treated with perfluorooctanoic acid] results in decreased expression of GPSM2 mRNA (PMID 35163327)
- [Zeranol co-treated with perfluorooctanoic acid] results in increased expression of GPT mRNA (PMID 35163327)
- [Zeranol co-treated with perfluorooctanoic acid] results in increased expression of GPX7 mRNA (PMID 35163327)
- [Zeranol co-treated with perfluorooctanoic acid] results in decreased expression of GRAMD1C mRNA (PMID 35163327)
- [Zeranol co-treated with perfluorooctanoic acid] results in increased expression of GRB10 mRNA (PMID 35163327)
- [Zeranol co-treated with perfluorooctanoic acid] results in increased expression of GRB7 mRNA (PMID 35163327)
- [Zeranol co-treated with perfluorooctanoic acid] results in decreased expression of GRIA3 mRNA (PMID 35163327)
- [Zeranol co-treated with perfluorooctanoic acid] results in decreased expression of GRIA4 mRNA (PMID 35163327)
- [Zeranol co-treated with perfluorooctanoic acid] results in decreased expression of GRID2 mRNA (PMID 35163327)
- [Zeranol co-treated with perfluorooctanoic acid] results in decreased expression of GRID2IP mRNA (PMID 35163327)
- [Zeranol co-treated with perfluorooctanoic acid] results in increased expression of GRIFIN mRNA (PMID 35163327)
- [Zeranol co-treated with perfluorooctanoic acid] results in increased expression of GRIK3 mRNA (PMID 35163327)
- [Zeranol co-treated with perfluorooctanoic acid] results in decreased expression of GRIN1 mRNA (PMID 35163327)
- [Zeranol co-treated with perfluorooctanoic acid] results in increased expression of GRIN2D mRNA (PMID 35163327)
- [Zeranol co-treated with perfluorooctanoic acid] results in decreased expression of GRIN3A mRNA (PMID 35163327)
- [Zeranol co-treated with perfluorooctanoic acid] results in decreased expression of GRM8 mRNA (PMID 35163327)
- [Zeranol co-treated with perfluorooctanoic acid] affects the expression of GRPEL1 mRNA (PMID 35163327)
- [Zeranol co-treated with perfluorooctanoic acid] results in decreased expression of GSDMA mRNA (PMID 35163327)
- [Zeranol co-treated with perfluorooctanoic acid] results in increased expression of GSTM1 mRNA (PMID 35163327)
- [Zeranol co-treated with perfluorooctanoic acid] results in increased expression of GSTM2 mRNA (PMID 35163327)
- [Zeranol co-treated with perfluorooctanoic acid] results in decreased expression of GSTT4 mRNA (PMID 35163327)
- [Zeranol co-treated with perfluorooctanoic acid] results in decreased expression of GUCY1B2 mRNA (PMID 35163327)
- [Zeranol co-treated with perfluorooctanoic acid] results in decreased expression of GULP1 mRNA (PMID 35163327)
- [Zeranol co-treated with perfluorooctanoic acid] results in increased expression of GYS2 mRNA (PMID 35163327)
- [Zeranol co-treated with perfluorooctanoic acid] results in decreased expression of H2AFV mRNA (PMID 35163327)
- [Zeranol co-treated with perfluorooctanoic acid] results in decreased expression of H2AFY2 mRNA (PMID 35163327)
- [Zeranol co-treated with perfluorooctanoic acid] results in decreased expression of H2AZ1 mRNA (PMID 35163327)
- [Zeranol co-treated with perfluorooctanoic acid] affects the expression of HACD1 mRNA (PMID 35163327)
- [Zeranol co-treated with perfluorooctanoic acid] results in increased expression of HAGH mRNA (PMID 35163327)
- [Zeranol co-treated with perfluorooctanoic acid] results in decreased expression of HAP1 mRNA (PMID 35163327)
- [Zeranol co-treated with perfluorooctanoic acid] results in increased expression of HBA-A1 mRNA (PMID 35163327)
- [Zeranol co-treated with perfluorooctanoic acid] results in increased expression of HCAR1 mRNA (PMID 35163327)
- [Zeranol co-treated with perfluorooctanoic acid] results in increased expression of HCAR2 mRNA (PMID 35163327)
- [Zeranol co-treated with perfluorooctanoic acid] affects the expression of HCN4 mRNA (PMID 35163327)
- [Zeranol co-treated with perfluorooctanoic acid] results in decreased expression of HEATR3 mRNA (PMID 35163327)
- [Zeranol co-treated with perfluorooctanoic acid] results in increased expression of HEBP1 mRNA (PMID 35163327)
- [Zeranol co-treated with perfluorooctanoic acid] results in increased expression of HEPACAM mRNA (PMID 35163327)
- [Zeranol co-treated with perfluorooctanoic acid] affects the expression of HEPHL1 mRNA (PMID 35163327)
- [Zeranol co-treated with perfluorooctanoic acid] results in increased expression of HES1 mRNA (PMID 35163327)
- [Zeranol co-treated with perfluorooctanoic acid] results in increased expression of HEY1 mRNA (PMID 35163327)
- [Zeranol co-treated with perfluorooctanoic acid] results in decreased expression of HHATL mRNA (PMID 35163327)
- [Zeranol co-treated with perfluorooctanoic acid] results in decreased expression of HIAT1-PS1 mRNA (PMID 35163327)
- [Zeranol co-treated with perfluorooctanoic acid] results in increased expression of HIGD1A mRNA (PMID 35163327)
- [Zeranol co-treated with perfluorooctanoic acid] results in decreased expression of HINT3 mRNA (PMID 35163327)
- [Zeranol co-treated with perfluorooctanoic acid] results in increased expression of HIPK2 mRNA (PMID 35163327)
- [Zeranol co-treated with perfluorooctanoic acid] results in decreased expression of HIST3H2BA mRNA (PMID 35163327)
- [Zeranol co-treated with perfluorooctanoic acid] results in increased expression of HIVEP3 mRNA (PMID 35163327)
- [Zeranol co-treated with perfluorooctanoic acid] results in decreased expression of HJV mRNA (PMID 35163327)
- [Zeranol co-treated with perfluorooctanoic acid] results in decreased expression of HMCN1 mRNA (PMID 35163327)
- [Zeranol co-treated with perfluorooctanoic acid] results in decreased expression of HMGA1 mRNA (PMID 35163327)
- [Zeranol co-treated with perfluorooctanoic acid] results in decreased expression of HMGB2 mRNA (PMID 35163327)
- [Zeranol co-treated with perfluorooctanoic acid] results in decreased expression of HMGB2L1 mRNA (PMID 35163327)
- [Zeranol co-treated with perfluorooctanoic acid] results in decreased expression of HMGB3 mRNA (PMID 35163327)
- [Zeranol co-treated with perfluorooctanoic acid] results in decreased expression of HNRNPC mRNA (PMID 35163327)
- [Zeranol co-treated with perfluorooctanoic acid] results in decreased expression of HOXB2 mRNA (PMID 35163327)
- [Zeranol co-treated with perfluorooctanoic acid] results in decreased expression of HOXC13 mRNA (PMID 35163327)
- [Zeranol co-treated with perfluorooctanoic acid] results in increased expression of HOXC8 mRNA (PMID 35163327)
- [Zeranol co-treated with perfluorooctanoic acid] results in increased expression of HOXD8 mRNA (PMID 35163327)
- [Zeranol co-treated with perfluorooctanoic acid] results in decreased expression of HPN mRNA (PMID 35163327)
- [Zeranol co-treated with perfluorooctanoic acid] results in decreased expression of HRASLS mRNA (PMID 35163327)
- [Zeranol co-treated with perfluorooctanoic acid] results in decreased expression of HRC mRNA (PMID 35163327)
- [Zeranol co-treated with perfluorooctanoic acid] results in increased expression of HRCT1 mRNA (PMID 35163327)
- [Zeranol co-treated with perfluorooctanoic acid] results in increased expression of HRH3 mRNA (PMID 35163327)
- [Zeranol co-treated with perfluorooctanoic acid] results in increased expression of HS3ST5 mRNA (PMID 35163327)
- [Zeranol co-treated with perfluorooctanoic acid] results in increased expression of HSD11B2 mRNA (PMID 35163327)
- [Zeranol co-treated with perfluorooctanoic acid] results in decreased expression of HSD17B14 mRNA (PMID 35163327)
- [Zeranol co-treated with perfluorooctanoic acid] results in decreased expression of HSD3B3 mRNA (PMID 35163327)
- [Zeranol co-treated with perfluorooctanoic acid] results in increased expression of HSD3B7 mRNA (PMID 35163327)
- [Zeranol co-treated with perfluorooctanoic acid] results in increased expression of HSPA12A mRNA (PMID 35163327)
- [Zeranol co-treated with perfluorooctanoic acid] results in increased expression of HSPA12B mRNA (PMID 35163327)
- [Zeranol co-treated with perfluorooctanoic acid] results in decreased expression of HSPA1A mRNA (PMID 35163327)
- [Zeranol co-treated with perfluorooctanoic acid] results in decreased expression of HSPA1L mRNA (PMID 35163327)
- [Zeranol co-treated with perfluorooctanoic acid] results in increased expression of HSPB1 mRNA (PMID 35163327)
- [Zeranol co-treated with perfluorooctanoic acid] results in decreased expression of HSPB2 mRNA (PMID 35163327)
- [Zeranol co-treated with perfluorooctanoic acid] results in decreased expression of HSPB3 mRNA (PMID 35163327)
- [Zeranol co-treated with perfluorooctanoic acid] results in decreased expression of HSPB6 mRNA (PMID 35163327)
- [Zeranol co-treated with perfluorooctanoic acid] results in decreased expression of HSPB7 mRNA (PMID 35163327)
- [Zeranol co-treated with perfluorooctanoic acid] results in decreased expression of HSPB8 mRNA (PMID 35163327)
- [Zeranol co-treated with perfluorooctanoic acid] results in decreased expression of HUNK mRNA (PMID 35163327)
- [Zeranol co-treated with perfluorooctanoic acid] results in increased expression of ICAM2 mRNA (PMID 35163327)
- [Zeranol co-treated with perfluorooctanoic acid] affects the expression of ICOSLG mRNA (PMID 35163327)
- [Zeranol co-treated with perfluorooctanoic acid] results in increased expression of ID1 mRNA (PMID 35163327)
- [Zeranol co-treated with perfluorooctanoic acid] results in increased expression of ID3 mRNA (PMID 35163327)
- [Zeranol co-treated with perfluorooctanoic acid] affects the expression of IER3 mRNA (PMID 35163327)
- [Zeranol co-treated with perfluorooctanoic acid] results in increased expression of IER5L mRNA (PMID 35163327)
- [Zeranol co-treated with perfluorooctanoic acid] results in decreased expression of IFI27 mRNA (PMID 35163327)
- [Zeranol co-treated with perfluorooctanoic acid] results in decreased expression of IFI27L2B mRNA (PMID 35163327)
- [Zeranol co-treated with perfluorooctanoic acid] results in increased expression of IFIT2 mRNA (PMID 35163327)
- [Zeranol co-treated with perfluorooctanoic acid] results in increased expression of IFIT3 mRNA (PMID 35163327)
- [Zeranol co-treated with perfluorooctanoic acid] results in decreased expression of IFT81 mRNA (PMID 35163327)
- [Zeranol co-treated with perfluorooctanoic acid] results in increased expression of IGDCC3 mRNA (PMID 35163327)
- [Zeranol co-treated with perfluorooctanoic acid] results in increased expression of IGF1 mRNA (PMID 35163327)
- [Zeranol co-treated with perfluorooctanoic acid] results in increased expression of IGFBP5 mRNA (PMID 35163327)
- [Zeranol co-treated with perfluorooctanoic acid] results in increased expression of IGH-6 mRNA (PMID 35163327)
- [Zeranol co-treated with perfluorooctanoic acid] results in increased expression of IGHM mRNA (PMID 35163327)
- [Zeranol co-treated with perfluorooctanoic acid] results in increased expression of IGIP mRNA (PMID 35163327)
- [Zeranol co-treated with perfluorooctanoic acid] results in decreased expression of IGLON5 mRNA (PMID 35163327)
- [Zeranol co-treated with perfluorooctanoic acid] results in decreased expression of IGSF9 mRNA (PMID 35163327)
- [Zeranol co-treated with perfluorooctanoic acid] results in decreased expression of IGSF9B mRNA (PMID 35163327)
- [Zeranol co-treated with perfluorooctanoic acid] results in increased expression of IHO1 mRNA (PMID 35163327)
- [Zeranol co-treated with perfluorooctanoic acid] results in decreased expression of IKZF2 mRNA (PMID 35163327)
- [Zeranol co-treated with perfluorooctanoic acid] results in decreased expression of IL17RB mRNA (PMID 35163327)
- [Zeranol co-treated with perfluorooctanoic acid] results in decreased expression of IL18 mRNA (PMID 35163327)
- [Zeranol co-treated with perfluorooctanoic acid] results in increased expression of IL1R2 mRNA (PMID 35163327)
- [Zeranol co-treated with perfluorooctanoic acid] results in decreased expression of IL1RL2 mRNA (PMID 35163327)
- [Zeranol co-treated with perfluorooctanoic acid] results in increased expression of IL33 mRNA (PMID 35163327)
- [Zeranol co-treated with perfluorooctanoic acid] results in increased expression of IL4R mRNA (PMID 35163327)
- [Zeranol co-treated with perfluorooctanoic acid] results in increased expression of IL6R mRNA (PMID 35163327)
- [Zeranol co-treated with perfluorooctanoic acid] results in decreased expression of INAVA mRNA (PMID 35163327)
- [Zeranol co-treated with perfluorooctanoic acid] results in increased expression of INHBB mRNA (PMID 35163327)
- [Zeranol co-treated with perfluorooctanoic acid] results in increased expression of INHCA mRNA (PMID 35163327)
- [Zeranol co-treated with perfluorooctanoic acid] results in increased expression of INKA2 mRNA (PMID 35163327)
- [Zeranol co-treated with perfluorooctanoic acid] results in increased expression of INO80B mRNA (PMID 35163327)
- [Zeranol co-treated with perfluorooctanoic acid] results in decreased expression of IP6K3 mRNA (PMID 35163327)
- [Zeranol co-treated with perfluorooctanoic acid] results in decreased expression of IPCEF1 mRNA (PMID 35163327)
- [Zeranol co-treated with perfluorooctanoic acid] results in increased expression of IRAK3 mRNA (PMID 35163327)
- [Zeranol co-treated with perfluorooctanoic acid] results in decreased expression of IRF2BPL mRNA (PMID 35163327)
- [Zeranol co-treated with perfluorooctanoic acid] results in decreased expression of IRF6 mRNA (PMID 35163327)
- [Zeranol co-treated with perfluorooctanoic acid] results in increased expression of IRX1 mRNA (PMID 35163327)
- [Zeranol co-treated with perfluorooctanoic acid] results in decreased expression of IRX2 mRNA (PMID 35163327)
- [Zeranol co-treated with perfluorooctanoic acid] results in decreased expression of IRX5 mRNA (PMID 35163327)
- [Zeranol co-treated with perfluorooctanoic acid] results in decreased expression of ISL1 mRNA (PMID 35163327)
- [Zeranol co-treated with perfluorooctanoic acid] results in increased expression of ITGA2B mRNA (PMID 35163327)
- [Zeranol co-treated with perfluorooctanoic acid] results in decreased expression of ITGA3 mRNA (PMID 35163327)
- [Zeranol co-treated with perfluorooctanoic acid] results in increased expression of ITGA7 mRNA (PMID 35163327)
- [Zeranol co-treated with perfluorooctanoic acid] results in decreased expression of ITGA8 mRNA (PMID 35163327)
- [Zeranol co-treated with perfluorooctanoic acid] results in increased expression of ITGB1BP1 mRNA (PMID 35163327)
- [Zeranol co-treated with perfluorooctanoic acid] results in decreased expression of ITGB1BP2 mRNA (PMID 35163327)
- [Zeranol co-treated with perfluorooctanoic acid] results in increased expression of ITGB3 mRNA (PMID 35163327)
- [Zeranol co-treated with perfluorooctanoic acid] results in decreased expression of ITGB6 mRNA (PMID 35163327)
- [Zeranol co-treated with perfluorooctanoic acid] results in decreased expression of ITGB8 mRNA (PMID 35163327)
- [Zeranol co-treated with perfluorooctanoic acid] results in increased expression of ITIH3 mRNA (PMID 35163327)
- [Zeranol co-treated with perfluorooctanoic acid] results in decreased expression of ITPRID1 mRNA (PMID 35163327)
- [Zeranol co-treated with perfluorooctanoic acid] results in increased expression of JCHAIN mRNA (PMID 35163327)
